MNXR174194: PDK4

Reaction: Phosphorylated-pyruvate-dehydrogenases (MNXM12685) + ADP (MNXM40333) = Pyruvate-dehydrogenases (MNXM12831) + ATP (MNXM3)
Not balanced or not checked.
Compounds:
- Phosphorylated-pyruvate-dehydrogenases (MNXM12685; seedM:cpd27871)
- ADP (MNXM40333; chebi:456216), C10H12N5O10P2, charge -3, SMILES NC1=NC=NC2=C1N=CN2[C@@H]1O[C@H](COP(=O)([O-])OP(=O)([O-])[O-])[C@@H](O)[C@H]1O
- Pyruvate-dehydrogenases (MNXM12831; seedM:cpd28014)
- ATP (MNXM3; chebi:30616), C10H12N5O13P3, charge -4, SMILES NC1=NC=NC2=C1N=CN2[C@@H]1O[C@H](COP(=O)([O-])OP(=O)([O-])OP(=O)([O-])[O-])[C@@H](O)[C@H]1O
EC numbers: 2.7.11.2 ([pyruvate dehydrogenase (acetyl-transferring)] kinase)

The same reaction in each source database:
- ModelSEED rxn17687 (PDK4; 2.7.11.2-RXN.c; ATP:[pyruvate dehydrogenase (acetyl-transferring)] phosphotransferase; PDH kinase; PDHK; PDK; PDK1; PDK2; PDK3; STK1; [Pyruvate dehydrogenase (acetyl-transferring)] kinase; [pyruvate dehydrogenase (acetyl-transferring)] kinase; pyruvate dehydrogenase kinase; pyruvate dehydrogenase kinase (phosphorylating); pyruvate dehydrogenase kinase activator protein): ATP + Pyruvate-dehydrogenases = ADP + Phosphorylated-pyruvate-dehydrogenases
- ModelSEED rxn27527 ([Pyruvate dehydrogenase (acetyl-transferring)] kinase; 2.7.11.2-RXN.m; ATP:[pyruvate dehydrogenase (acetyl-transferring)] phosphotransferase; PDH kinase; PDHK; PDK; PDK1; PDK2; PDK3; PDK4; STK1; [pyruvate dehydrogenase (acetyl-transferring)] kinase; pyruvate dehydrogenase kinase; pyruvate dehydrogenase kinase (phosphorylating); pyruvate dehydrogenase kinase activator protein): ATP + Pyruvate-dehydrogenases = ADP + Phosphorylated-pyruvate-dehydrogenases
